Pathway figure: Schematic representation of the HCV replication cycle and steps that can be addressed with the various cell culture systems
Paper: Hepatitis C virus replicons: dinosaurs still in business?. I Woerz, et al. J Viral Hepat. 2009 Jan;16(1):1-9. PMC2710799, F2

Caption: Schematic representation of the HCV replication cycle and steps that can be addressed with the various cell culture systems. Upon binding to a permissive host cell [], HCV particles enter the cell most likely by receptor-mediated endocytosis []. The RNA genome is liberated into the cytoplasm and translation occurs at the ER membrane []. Upon processing of the polyprotein, the membranous replication complex is formed (membranous web; MW). [] This complex is the site of viral RNA amplification. Positive strand RNA progeny is encapsidated [] and virus particles appear to be released from the cell by the constitutive secretory pathway []. Steps of the replication cycle that can be studied with HCVpp, replicons or the HCVcc system are indicated by shaded areas or the outer box respectively. Scheme from Darius Moradpour with slight modifications.
